# ETV3
Type: protein
Organism: Homo sapiens
Identifier: P41162
Protein name: ETS translocation variant 3

Curated causal relations that act on it:
1. MAPK1 (Mitogen-activated protein kinase 1) down-regulates the activity of ETV3 by phosphorylation at Ser139 (SSGVVPQsAPPVPTA).
  Evidence (PMID 22028470; Mus musculus): We have optimized a chemical genetic system using analog-sensitive ERK2, a form of ERK2 engineered to use an analog of adenosine 5'-triphosphate (ATP), to tag and isolate ERK2 substrates in vitro. This approach identified 80 proteins phosphorylated by ERK2, 13 of which are known ERK2 substrates. With this improved methodology, we detected 98 sites directly phosphorylated by ERK2 on 80 proteins from NIH 3T3-L1 fibroblasts. Thirteen of these proteins are known substrates and the rest represent previously unknown kinase/substrate interactions. Among the ERK2 substrates, we identified the E-twenty six (ETS) domain-containing protein ETV3. We determined that phosphorylation of this protein by ERK2 was functionally relevant, abrogating the DNA-binding activity of ETV3 at thousands of targets across the genome, thereby providing an additional mechanism for transcriptional regulation downstream of ERK2 activation.
2. ETV3 (ETS translocation variant 3) represses the expression of ETV3 by transcriptional regulation.
  Evidence (PMID 22028471; Mus musculus, NIH-3T3 cell): ETV3 target genes including etv3, ddx20, and dusp6 provide negative feedback regulation of ETV3 production and activity. Negative feedback along with constitutive instability may serve to tightly regulate ETV3 abundance. Our date suggest that phosphorylation by ERK2 relieves repression by ETV3, allowing activation of cell cycle control genes including myc, components of the NF-κB pathway, and genes required form RNA processing and translation.